Pathway figure: Summary of the Ras/MAPK cell signalling pathway and relation with some syndromes (nonexhaustive)
Paper: Multifocal Pigmented Villonodular Synovitis in the Noonan Syndrome. Othmane Miri, et al. Case Rep Orthop. 2018;2018:7698052. PMC6305014, Figure 6
